Nr0b2 (MGI:MGI:1346344)
GO-CAM causal activity model. Organism: Mus musculus.

Annotated activities:
- Nr0b2 acts causally upstream of or within positive regulation of DNA-templated transcription [sequence orthology: PMID 27471003]
- Nr0b2 acts causally upstream of or within Notch signaling pathway [direct assay: PMID 25446530]
- Nr0b2 has transcription regulator inhibitor activity [sequence orthology: PMID 27471003]
Other statements:
- Nr0b2 (located in chromatin) [sequence orthology: PMID 27471003]